PRPS1 (phosphoribosyl pyrophosphate synthetase 1)
Homo sapiens, PhosphoSitePlus regulatory sites

Protein type: Carbohydrate Metabolism - pentose phosphate pathway; EC 2.7.6.1; Kinase, other; Nucleotide Metabolism - purine
UniProt: P60891

Modified sites with a known effect (4):
- S103 phosphorylation: RQDKKDKsRAPISAK | domain Pribosyltran_N | function: enzymatic activity, induced | process: cell cycle regulation; carcinogenesis, induced; cell growth, induced; transcription, induced | note: increase CCND1 expression | PMID 31253668
- S180 phosphorylation: GGAKRVTsIADRLNV | function: protein conformation; activity, inhibited | process: cell growth, inhibited | note: tumor cell growth inhibited; converts PRPS1/2 hexamers to monomers | PMID 29074724
- T228 phosphorylation: DMADTCGtICHAADK | domain Pribosyl_synth | function: molecular association, regulation; enzymatic activity, induced | process: DNA repair, induced; cell growth, induced | other binding: Other (effect not reported) | note: inhibits ADP binding | PMID 34343500
- S285 phosphorylation: EDKMKHCsKIQVIDI | domain Pribosyl_synth | function: protein degradation; molecular association, regulation; ubiquitination | process: carcinogenesis, inhibited; cell growth, inhibited | protein binding: TRAF2 (induced) | PMID 34465890
